LRRC47 (Homo sapiens): relations recorded in Comparative Toxicogenomics Database
Gene-to-gene relations here were derived automatically, often by joining two papers through a shared chemical. They need not mean that one gene acts on the other.

LRRC47 has its state changed by OGA.
LRRC47 is affected by (S)-colchicine [PMID 24211769]; 4,4'-sulfonyldiphenol [PMID 34186270]; CGP 52608 [PMID 28238834]; FR900359 [PMID 37730182]; Resveratrol [PMID 23557933]; Selenium [PMID 19244175]; Vitamin E [PMID 19244175]; adenine [PMID 24211769]; all-trans-retinoic acid [PMID 23830798]; aristolochic acid A [PMID 33212167]; atrazine [PMID 22378314]; benzo[a]pyrene [PMID 27901495, 32717239]; bisphenol A [PMID 37567409]; cadmium atom [PMID 23369406]; caffeine [PMID 35688186]; cisplatin [PMID 24211769]; cobalt dichloride [PMID 19376846]; coumarin [PMID 35688186]; disodium selenite [PMID 18175754]; doxorubicin [PMID 29803840]; enzyme inhibitor [PMID 23301498]; ethyl methanesulfonate [PMID 24211769]; etoposide [PMID 24211769]; hydroxyurea [PMID 24211769]; ivermectin [PMID 32959892].
LRRC47 is affected by methyl methanesulfonate [PMID 24211769]; mitomycin C [PMID 24211769]; perfluorohexanesulfonic acid [PMID 25812627]; perfluorononanoic acid [PMID 25812627]; perfluorooctane-1-sulfonic acid [PMID 25812627]; perfluorooctanoic acid [PMID 25812627]; ribonucleotide; sunitinib [PMID 31533062]; temozolomide [PMID 31758290].
LRRC47 is in a complex with RORA.